1-deoxy-D-xylulose 5-phosphate biosynthesis in Streptomyces griseus subsp. griseus (strain JCM 4626 / CBS 651.72 / NBRC 13350 / KCC S-0626 / ISP 5235)

Class: Metabolic intermediate biosynthesis

Sub-pathway: 1-deoxy-D-xylulose 5-phosphate from D-glyceraldehyde 3-phosphate and pyruvate
Step 1 of 1: 1-deoxy-D-xylulose-5-phosphate synthase, gene dxs (SGR_1495), UniProt B1VWJ8, EC 2.2.1.7
  D-glyceraldehyde 3-phosphate + pyruvate + H(+) = 1-deoxy-D-xylulose 5-phosphate + CO2 [RHEA:12605]
  Cofactors: Mg(2+), thiamine diphosphate
  Evidence for the pathway: by sequence model
